MNXR178223: RXN-11289.c

Reaction: H2 (MNXM1108018) + dimethylallyl diphosphate (MNXM132) + isopentenyl diphosphate (MNXM83) = diphosphate (MNXM11) + neryl diphosphate (MNXM1580)
Not balanced or not checked.
Compounds:
- H2 (MNXM1108018; chebi:18276), H2, charge 0, SMILES [H][H]
- dimethylallyl diphosphate (MNXM132; chebi:57623), C5H9O7P2, charge -3, SMILES CC(C)=CCOP(=O)([O-])OP(=O)([O-])[O-]
- isopentenyl diphosphate (MNXM83; chebi:128769), C5H9O7P2, charge -3, SMILES C=C(C)CCOP(=O)([O-])OP(=O)([O-])[O-]
- diphosphate (MNXM11; chebi:33019), HO7P2, charge -3, SMILES [H]OP(=O)([O-])OP(=O)([O-])[O-]
- neryl diphosphate (MNXM1580; chebi:57665), C10H17O7P2, charge -3, SMILES CC(C)=CCC/C(C)=C\COP(=O)([O-])OP(=O)([O-])[O-]

The same reaction in each source database:
- ModelSEED rxn28184 (RXN-11289.c): Isopentenyldiphosphate + DMAPP + H2 = PPi + 4 H+ + neryl diphosphate
